Regulator: HAS3 (hyaluronan synthase 3)
Species: Homo sapiens
Database: CollecTRI2
Regulator class: other regulator or complex
Content: signed links from curated resources and from text mining of abstracts (ExTRI2); counts in brackets are statements of an increase or a decrease

Activated targets (2):
- HYAL1 (hyaluronidase 1): GOA
- HYAL2 (hyaluronidase 2): GOA
